SynGO synapse annotation of Nrg2
GO-CAM causal activity model. Organism: Rattus norvegicus.
Rationale: Fig.4: "NRG2 is essential for maturation of glutamatergic synapses" - "The late Dox treatment completely suppressed the developmental increase in AMPA-EPSCs and partially suppressed the NMDA-EPSCs to ~40% of the control (Fig. 4A,C1)...Developmental increase of the AMPA/NMDA ratio in newborn GCs was abolished by knock-down of NRG2 (Fig. 4C2).Because nascent glutamatergic synapses express only NMDA receptors and then AMPA receptors are added as they are matured, the AMPA/NMDA ratio is an index for maturity of glutamatergic synapses (Wu et al., 1996; Akerman and Cline, 2006; Haas et al., 2006). These results indicate that NRG2 is essential for the maturation of glutamatergic synapses in newborn GCs." Fig.7: "Effects of NRG2 depletion on glutamatergic synaptic transmission and dendritic arborization are rescued by NRG2-ICD overexpression". Experimental description: The entorhino-hippocampi of postnatal day 6-9 (P6-P9) Sprague Dawley rat pups (Charles River) o

Annotated activities:
1. activity of Nrg2 [RNAi, over expression analysis, patch-clamp recording: PMID 26674872]
   part of: regulation of synapse maturation (occurs in glutamatergic synapse (part of hippocampal formation)) [PMID 26674872]

Gene products: Nrg2